MNXR201752: reaction in the MetaNetX namespace

Reaction: glutarate [side 1] + urate [side 2] = glutarate [side 2] + urate [side 1]
Mass and charge balanced. Transport between compartments.
Compounds:
- glutarate (MNXM1021; chebi:30921), C5H6O4, charge -2, SMILES O=C([O-])CCCC(=O)[O-]
- urate (MNXM1105965; chebi:17775), C5H4N4O3, charge 0, SMILES O=C1NC(=O)C2=C(N1)NC(=O)N2

The same reaction in each source database:
- Rhea 72551: urate(in) + glutarate(out) = urate(out) + glutarate(in)
